SPIB: pathway-derived functional interactions
Reactome functional interaction network. Organism: Homo sapiens.

SPIB is acted on by [expression control] BATF, BCL11A, BCL3, E2F6, EBF1, EGR1, EP300, IRF4, MEF2A, MEF2C, NFKB1, PAX5, PBX3, POU2F2, RAD21, SP1, SPI1, STAT3, TCF12, USF1, USF2, YY1, ZEB1.